# Gnai2
Organism: Mus musculus
Protein name: Guanine nucleotide-binding protein G(i) subunit alpha-2

Ligands in cell-cell communication lists:
1. Adcy1 (Adenylate cyclase type 1): listed by Baccin 2020, OmniPath ligrecextra; most lists have ligand and receptor the other way round; membrane ligand; curators' verdict: not expressed; PMID 2121366
2. Adra2a (Alpha-2A adrenergic receptor): listed by Baccin 2020, OmniPath ligrecextra; most lists have ligand and receptor the other way round; membrane ligand; curators' verdict: not expressed; PMID 7887906
3. Adra2b (Alpha-2B adrenergic receptor): listed by Baccin 2020, OmniPath ligrecextra; most lists have ligand and receptor the other way round; membrane ligand; curators' verdict: not expressed; PMID 2169434
4. Agtr2 (Type-2 angiotensin II receptor): listed by Baccin 2020, OmniPath ligrecextra; most lists have ligand and receptor the other way round; membrane ligand; curators' verdict: not expressed; PMID 11055978, 8663053
5. Chrm1 (Muscarinic acetylcholine receptor M1): listed by Baccin 2020, OmniPath ligrecextra; most lists have ligand and receptor the other way round; membrane ligand; curators' verdict: not expressed; PMID 8190105, 16189514
6. Drd2 (Dopamine receptor D2): listed by Baccin 2020, OmniPath ligrecextra; most lists have ligand and receptor the other way round; membrane ligand; curators' verdict: not expressed; PMID 10978845
7. Mtnr1a (Melatonin receptor type 1A): listed by Baccin 2020, OmniPath ligrecextra; most lists have ligand and receptor the other way round; membrane ligand; curators' verdict: not expressed; PMID 17215244, 10598579, 17145710
8. Oprd1 (Delta-type opioid receptor): listed by Baccin 2020, OmniPath ligrecextra; most lists have ligand and receptor the other way round; membrane ligand; curators' verdict: not expressed; PMID 1671672
9. Tshr (Thyrotropin receptor): listed by Baccin 2020, OmniPath ligrecextra; most lists have ligand and receptor the other way round; membrane ligand; curators' verdict: not expressed; PMID 8552586, 17891229
10. Adora1 (Adenosine receptor A1): listed by Baccin 2020; most lists have ligand and receptor the other way round; membrane ligand; curators' verdict: incorrect
11. Lpar3 (Lysophosphatidic acid receptor 3): listed by Baccin 2020; most lists have ligand and receptor the other way round; membrane ligand; curators' verdict: incorrect
12. Mtnr1b (Melatonin receptor type 1B): listed by Baccin 2020; most lists have ligand and receptor the other way round; membrane ligand; curators' verdict: not expressed